Candidate Homo sapiens genes, from OCR of the figure and alias matching: IL23R, RORA, STAT3, IL21R

Caption: Steps in the generation of Th17 cells. The activation of naive T cells in the presence of TGF-β and IL-6 initiates the Th17 differentiation pathway. Th17 cells produce IL-21, which further amplifies Th17 generation in an autocrine manner. IL-21 also induces the IL-23R on differentiated Th17 cells to make them responsive to IL-23 signaling. IL-23 stabilizes the Th17 phenotype by secreting IL-17A, IL-17F and IL-22 and helping Th17 cells to acquire effector functions. STAT-3 plays an important role in Th17 differentiation, amplification and stabilization as IL-6, IL-21 and IL-23 signals through STAT-3.
Paper: Th17 cells: from precursors to players in inflammation and infection. Amit Awasthi, et al. Int Immunol. 2009 May;21(5):489-498. PMC2675030, F3
Pathway figure: Steps in the generation of Th17 cells
